# pinosylvin synthase
KEGG ortholog K13231
Symbol: STS
EC: 2.3.1.146

Reactions catalysed:
* 3 Malonyl-CoA + Cinnamoyl-CoA <=> 4 CoA + Pinosylvin + 4 CO2 (R02505)

Pathways:
* Stilbenoid, diarylheptanoid and gingerol biosynthesis (map00945)
* Biosynthesis of secondary metabolites (map01110)

Functional classification:
* KEGG Orthology (KO) > Brite Hierarchies > Protein families: metabolism > Polyketide biosynthesis proteins
* Enzymes > 2. Transferases > 2.3  Acyltransferases > 2.3.1  Transferring groups other than aminoacyl groups > 2.3.1.146  pinosylvin synthase
* Polyketide biosynthesis proteins > Polyketide synthase (PKS) > Type III PKS > Plant type

Cross-references:
* GO: 0050198

References:
* Raiber S et al. Molecular and enzymatic characterization of two stilbene synthases from Eastern white pine (Pinus strobus). A single Arg/His difference determines the activity and the pH dependence of the enzymes. FEBS Lett 361:299-302 (1995) PMID:7698342
